RHEA:12889: L-gulonate 3-dehydrogenase

Enzyme classification: EC 1.1.1.45, L-gulonate 3-dehydrogenase
Equation: L-gulonate + NAD(+) = 3-dehydro-L-gulonate + NADH + H(+)
Left side:
- L-gulonate: CHEBI:13115; formula C6H11O7, charge -1; SMILES O=C([O-])[C@@H](O)[C@@H](O)[C@H](O)[C@@H](O)CO
- NAD(+) [NAD(1−)]: CHEBI:57540; formula C21H26N7O14P2, charge -1; SMILES NC(=O)c1ccc[n+]([C@@H]2O[C@H](COP(=O)([O-])OP(=O)([O-])OC[C@H]3O[C@@H](n4cnc5c(N)ncnc54)[C@H](O)[C@@H]3O)[C@@H](O)[C@H]2O)c1
Right side:
- 3-dehydro-L-gulonate: CHEBI:57655; formula C6H9O7, charge -1; SMILES O=C([O-])[C@@H](O)C(=O)[C@H](O)[C@@H](O)CO
- NADH [NADH(2−)]: CHEBI:57945; formula C21H27N7O14P2, charge -2; SMILES NC(=O)C1=CN([C@@H]2O[C@H](COP(=O)([O-])OP(=O)([O-])OC[C@H]3O[C@@H](n4cnc5c(N)ncnc54)[C@H](O)[C@@H]3O)[C@@H](O)[C@H]2O)C=CC1
- H(+) [hydron]: CHEBI:15378; formula H, charge 1; SMILES [H+]
Reaction SMILES (left to right): O=C([O-])[C@@H](O)[C@@H](O)[C@H](O)[C@@H](O)CO.NC(=O)C1=CC=C[N+]([C@@H]2O[C@H](COP(=O)([O-])OP(=O)([O-])OC[C@H]3O[C@@H](N4C=NC5=C4N=CN=C5N)[C@H](O)[C@@H]3O)[C@@H](O)[C@H]2O)=C1>>O=C([O-])[C@@H](O)C(=O)[C@H](O)[C@@H](O)CO.NC(=O)C1=CN([C@@H]2O[C@H](COP(=O)([O-])OP(=O)([O-])OC[C@H]3O[C@@H](N4C=NC5=C4N=CN=C5N)[C@H](O)[C@@H]3O)[C@@H](O)[C@H]2O)C=CC1.[H+]
Status: approved, chemically balanced.
Gene Ontology function: GO:0050104 L-gulonate 3-dehydrogenase activity
Cross-references: Reactome R-HSA-5661290.3; MetaCyc L-GULONATE-3-DEHYDROGENASE-RXN; KEGG R02640

Enzymes curated in Swiss-Prot (7 proteins, 7 organisms):
- Homo sapiens (Human): CRYL1, Lambda-crystallin homolog (Q9Y2S2; physiological direction left-to-right; experimental; PMID:15809331, PMID:40737316)
- Oryctolagus cuniculus (Rabbit): CRYL1, Lambda-crystallin (P14755; physiological direction left-to-right; experimental; PMID:15809331)
- Bos taurus (Bovine): CRYL1, Lambda-crystallin homolog (Q8SPX7; physiological direction left-to-right; by similarity)
- Mus musculus (Mouse): Cryl1, Lambda-crystallin homolog (Q99KP3; physiological direction left-to-right; by similarity)
- Pongo abelii (Sumatran orangutan) (Pongo pygmaeus abelii): CRYL1, Lambda-crystallin homolog (Q5RDZ2; physiological direction left-to-right; by similarity)
- Rattus norvegicus (Rat): Cryl1, Lambda-crystallin homolog (Q811X6; physiological direction left-to-right; by similarity)
- Sus scrofa (Pig): CRYL1, Lambda-crystallin homolog (Q8SQ26; physiological direction left-to-right; by similarity)

Literature: PMID:15809331
